LexA regulon
Rhodococcus sp. RHA1, RegPrecise 3

Biological process: SOS response
Effector: DNA damage
Regulator family: LexA
Regulator locus tag: RHA1_ro06788, RHA1_ro00572
Regulog: LexA - Nocardiaceae
Regulator type: Transcription factor
Regulation mode: repressor
Size: 11 genes in 7 operons
Method: comparative genomics reconstruction; positions are relative to the first gene's start codon

Regulated operons:
Operon dnaE2
  Site: TCGAACTCCCGTTCGA at -89 (score 5.3)
  dnaE2 (RHA1_ro06227): DNA polymerase III alpha subunit (EC 2.7.7.7)
Operon lexA
  Sites: TCGATCACGCGTTCGA at -192 (score 5.2); AAGAACACATGTTCGA at -176 (score 5.1); TCGAACAGATGTTTGA at -113 (score 5.6)
  lexA (RHA1_ro06788): SOS-response repressor and protease LexA (EC 3.4.21.88)
Operon ruvC-ruvA-ruvB
  Site: TCGAACAGCTGTTCGG at -36 (score 5.6)
  ruvC (RHA1_ro06892): Crossover junction endodeoxyribonuclease RuvC (EC 3.1.22.4)
  ruvA (RHA1_ro06893): Holliday junction DNA helicase RuvA
  ruvB (RHA1_ro06894): Holliday junction DNA helicase RuvB
Operon recA-recX
  Site: TCGAACACACGTTCCC at -111 (score 5)
  recA (RHA1_ro06765): Recombinase A
  recX (RHA1_ro06766): Regulatory protein RecX
Operon dinB
  Site: GCGAACATATGTTCGT at -8 (score 5.3)
  dinB (RHA1_ro01383): DNA polymerase IV (EC 2.7.7.7)
Operon nfa9050-COG0389
  Site: TCGAAAATACGTTCGA at -64 (score 5.1)
  nfa9050 (RHA1_ro06212): Recombinase-like hypothetical protein
  COG0389 (RHA1_ro06213): DNA polymerase-like protein PA0670
Operon alkB
  Site: GTGAACATACGTTCGA at -36 (score 4.8)
  alkB (RHA1_ro04932): DNA repair system specific for alkylated DNA
